K13-mediated resistance to artemisinins in mutated K13

Organism: Plasmodium falciparum 3D7
Source: Malaria Parasite Metabolic Pathways (MPMP)

Proteins in the map:
- BIP: PF3D7_0917900 (PfHsp70-2)
- BTB: PF3D7_1238700 (BTB/POZ domain-containing protein, putative)
- CYPB (EC 5.2.1.8): PF3D7_1423200 (peptidyl-prolyl cis-trans isomerase)
- eIF2a: PF3D7_1438000 (eukaryotic translation initiation factor eIF2A, putative)
- ERC: PF3D7_1108600 (endoplasmic reticulum-resident calcium binding protein)
- Kelch: PF3D7_1343700 (kelch protein K13)
- kelch protein, putative: PF3D7_1210600
- PfAKT (EC 2.7.11.24): PF3D7_1431500 (mitogen-activated protein kinase 1)
- PfPK4 (EC 2.7.11.1): PF3D7_0628200 (eukaryotic translation initiation factor 2-alpha kinase)
- PI3K (EC 2.7.1.137): PF3D7_0515300 (phosphatidylinositol 3-kinase)

Category: Drug > Resistance
